Pathway figure: Main signaling pathways playing role in autophagy activation
Paper: Protein Kinase C Isozymes and Autophagy during Neurodegenerative Disease Progression. Humeyra Nur Kaleli, et al. Cells. 2020 Mar;9(3):553. PMC7140419, Figure 4
Candidate Homo sapiens genes, from OCR of the figure and alias matching: PDK1, SIRT1, TSC2, TSC1, ATG13, ATG101, MTOR

Caption: Schematic representation of main signaling pathways playing role in autophagy activation. In the figure, arrows indicate activation, whereas bars show inhibition. Activation of phosphatidylinositol 3-kinase (PI3K) results in dephosphorylation of phosphatidylinositol [3,4,5]-trisphosphate (PIP3) and generates phosphatidylinositol (4,5)-bisphosphate (PIP2). Phospholipase C (PLC) hydrolyses PIP2 and produces inositol-1, 4,5-trisphosphate (IP3) and diacylglycerol (DAG). IP3 translocates to endoplasmic reticulum (ER) in order to release calcium. DAG and calcium binding activate protein kinase C (PKC). Activation of PKC stimulates downstream signaling pathways; mitogen-activated protein kinase (p38/MAPK) and RAS/RAF/MEK/ERK pathways for autophagy regulation. Also, PI3K mediates initiation of Akt/mammalian target of rapamycin (mTOR) signaling pathway for inhibition of autophagy by suppressing Unc-51 Like autophagy activating kinase (ULK) complex. Activation of adenosine monophosphate-activated protein kinase (AMPK) and silence information regulator 1 (SIRT1) causes activation of autophagy through both suppression of mTOR or activation of Akt or ULK initiation complex.
